MNXR171108: L-aspartate semialdehyde sulfurtransferase

Reaction: reduced 2[4Fe-4S]-[ferredoxin] (MNXM1089883) + hydrogen sulfide (MNXM1366460) + L-aspartate 4-semialdehyde (MNXM361) = oxidized 2[4Fe-4S]-[ferredoxin] (MNXM1089884) + L-homocysteine (MNXM123) + H2O (WATER)
Not balanced or not checked.
EC numbers: 2.8.1.16 (L-aspartate semialdehyde sulfurtransferase)

The same reaction in each source database:
- Rhea 58412: L-aspartate 4-semialdehyde + reduced 2[4Fe-4S]-[ferredoxin] + hydrogen sulfide + 3 H(+) = oxidized 2[4Fe-4S]-[ferredoxin] + L-homocysteine + H2O
